(2E)-Octadecenoyl-[acp] (cpd14940) in ModelSEED biochemistry

formula C29H54N2O8PRS, charge -2, mass 298.0; SMILES *[NH2+][C@@H](COP(=O)([O-])OCC(C)(C)[C@@H](O)C(=O)NCCC(=O)NCCSC(=O)/C=C/CCCCCCCCCCCCCCC)C(*)=O

Synonyms: O-(S-2E-octadecenoylpantetheine-4'-phosphoryl)-L-serine residue; O-(S-2E-octadecenoylpantetheine-4'-phosphoryl)-L-serine(1-) residue; O-(S-trans-octadec-2-enoylpantetheine-4'-phosphoryl)-L-serine(1-) residue; Octadec-2-enoyl-ACPs; a (2E)-octadec-2-enoyl-[acp]; a trans-octadec-2-enoyl-[acp]; trans-2,3-stearoyl-[acp]; trans-Octadec-2-enoyl-[acp]

KEGG C16221; MetaCyc Octadec-2-enoyl-ACPs; ChEBI 78489; BiGG toctd2eACP

Formed in:
- 3-Hydroxystearoyl-[acp] <=> H2O + (2E)-Octadecenoyl-[acp] (rxn07578, EC 4.2.1.-)
- R-3-hydroxystearoyl-ACPs <=> H2O + (2E)-Octadecenoyl-[acp] (rxn25719, EC 4.2.1.59)
- (3R)-hydroxyoctadecanoyl-[ACP] <=> H2O + (2E)-Octadecenoyl-[acp] (rxn51460)
Consumed in:
- NADH + (2E)-Octadecenoyl-[acp] <=> NAD + Stearoyl-[acyl-carrier protein] (rxn07579, EC 1.3.1.-, 1.3.1.9)
- NADH + (2E)-Octadecenoyl-[acp] <=> NAD + octadenoyl-acp (rxn12322)
- NADPH + (2E)-Octadecenoyl-[acp] <=> NADP + stearoyl-ACP (rxn12922)
- NADPH + (2E)-Octadecenoyl-[acp] <=> NADP + Stearoyl-[acyl-carrier protein] (rxn39060)